Organism: Corynebacterium glutamicum (strain R)

Regulator: Arginine repressor, gene argR (cgR_1462), UniProt A4QDZ3
  Location: Cytoplasm
  Function: Regulates arginine biosynthesis genes.

Sub-pathway: L-arginine from L-ornithine and carbamoyl phosphate
Step 2 of 3: Argininosuccinate synthase, gene argG (cgR_1463), UniProt A4QDZ4, EC 6.3.4.5
  L-citrulline + L-aspartate + ATP = 2-(N(omega)-L-arginino)succinate + AMP + diphosphate + H(+) [RHEA:10932]
  Location: Cytoplasm
  Evidence for the pathway: by sequence model
Step 3 of 3: Argininosuccinate lyase, gene argH (cgR_1464), UniProt A4QDZ5, EC 4.3.2.1
  2-(N(omega)-L-arginino)succinate = fumarate + L-arginine [RHEA:24020]
  Location: Cytoplasm
  Evidence for the pathway: by sequence model

Sub-pathway: N(2)-acetyl-L-ornithine from L-glutamate
Step 2 of 4: Acetylglutamate kinase, gene argB (cgR_1459), UniProt A4QDZ0, EC 2.7.2.8
  N-acetyl-L-glutamate + ATP = N-acetyl-L-glutamyl 5-phosphate + ADP [RHEA:14629]
  Location: Cytoplasm
  Evidence for the pathway: by sequence model
Step 3 of 4: N-acetyl-gamma-glutamyl-phosphate reductase, gene argC (cgR_1457), UniProt A4QDY8, EC 1.2.1.38
  N-acetyl-L-glutamate 5-semialdehyde + phosphate + NADP(+) = N-acetyl-L-glutamyl 5-phosphate + NADPH + H(+) [RHEA:21588]
  Location: Cytoplasm
  Evidence for the pathway: by sequence model

Pathway: L-arginine biosynthesis (amino-acid biosynthesis) in Corynebacterium glutamicum (strain R).
